Organism: Acinetobacter baumannii (strain AYE)

Sub-pathway: L-glutamate 5-semialdehyde from L-glutamate
Step 1 of 2: Glutamate 5-kinase, gene proB (ABAYE0962), UniProt B0VCR6, EC 2.7.2.11
  L-glutamate + ATP = L-glutamyl 5-phosphate + ADP [RHEA:14877]
  Location: Cytoplasm
  Evidence for the pathway: by sequence model
Step 2 of 2: Gamma-glutamyl phosphate reductase, gene proA (ABAYE3276), UniProt B0V4S6, EC 1.2.1.41
  L-glutamate 5-semialdehyde + phosphate + NADP(+) = L-glutamyl 5-phosphate + NADPH + H(+) [RHEA:19541]
  Location: Cytoplasm
  Function: Catalyzes the NADPH-dependent reduction of L-glutamate 5-phosphate into L-glutamate 5-semialdehyde and phosphate. The product spontaneously undergoes cyclization to form 1-pyrroline-5-carboxylate.
  Evidence for the pathway: by sequence model

Pathway: L-proline biosynthesis (amino-acid biosynthesis) in Acinetobacter baumannii (strain AYE).
